Text mining of the figure suggests these Homo sapiens genes: RIPK3, ZBP1, MLKL
Text mining of the figure suggests these Mus musculus genes: Ripk3, Zbp1, Mlkl

Caption: Schematic illustration of Zbp1-mediated necroptosis induced by mitochondrial dysfunction and its role in inflammatory responses in alveolar macrophages during ALI. This schematic illustrates the pathological mechanisms that drive inflammatory responses in alveolar macrophages during ALI. Mitochondrial dysfunction leads to the accumulation of ROS, which subsequently activate the Zbp1/RIPK3/MLKL necroptosis pathway. The execution of necroptosis exacerbates inflammation by promoting the release of pro-inflammatory cytokines, thereby amplifying the inflammatory cascade and contributing to the progression of ALI. Abbreviations: ALI: Acute lung injury; ROS: Reactive oxygen species; RIPK3: Receptor-interacting protein kinase 3; MLKL: Mixed lineage kinase domain-like protein
Paper: Mitochondrial dysfunction triggers Zbp1-mediated necroptosis and inflammation in acute lung injury. Mi Zhou, et al. Biomol Biomed. 2026 Jan 6;26(5). PMC12834314, F8
Pathway figure: Zbp1-mediated necroptosis induced by mitochondrial dysfunction and its role in inflammatory responses in alveolar macrophages during ALI
